Musante2017 - Switching behaviour of PP2A inhibition by ARPP-16 - mutual inhibitions and PKA inhibits MAST3 and dominant negative effect (BioModels BIOMD0000000645)

Organism: Mus sp.
Publication: PMID 28613156, doi:10.7554/eLife.24998

Musante2017 - Switching behaviour of PP2A inhibition by ARPP-16 - mutual inhibitions and PKA inhibits MAST3 and dominant negative effect
This model is described in the article:
Reciprocal regulation of ARPP-16 by PKA and MAST3 kinases provides a cAMP-regulated switch in protein phosphatase 2A inhibition.
Musante V, Li L, Kanyo J, Lam TT, Colangelo CM, Cheng SK, Brody AH, Greengard P, Le Novère N, Nairn AC.
Elife 2017 Jun; 6:
Abstract:
ARPP-16, ARPP-19, and ENSA are inhibitors of protein phosphatase PP2A. ARPP-19 and ENSA phosphorylated by Greatwall kinase inhibit PP2A during mitosis. ARPP-16 is expressed in striatal neurons where basal phosphorylation by MAST3 kinase inhibits PP2A and regulates key components of striatal signaling. The ARPP-16/19 proteins were discovered as substrates for PKA, but the function of PKA phosphorylation is unknown. We find that phosphorylation by PKA or MAST3 mutually suppresses the ability of the other kinase to act on ARPP-16. Phosphorylation by PKA also acts to prevent inhibition of PP2A by ARPP-16 phosphorylated by MAST3. Moreover, PKA phosphorylates MAST3 at multiple sites resulting in its inhibition. Mathematical modeling highlights the role of these three regulatory interactions to create a switch-like response to cAMP. Together, the results suggest a complex antagonistic interplay between the control of ARPP-16 by MAST3 and PKA that creates a mechanism whereby cAMP mediates PP2A disinhibition.

Compartments: compartment (size 1)

Species
- A46: initial 9.8; fixed; PR:PR_P56212-2
- A88: initial 0.2; fixed; PR:PR_P56212-2
- M: initial 0; fixed; UniProt Q3U214 Mast3
- PKA: initial 0; fixed; UniProt P05132 Prkaca
- BB: initial 11.8485; fixed; PR:PR_P56212-2
- Complex: initial 1.98767; fixed; GO:0000159

Rules and equations
- kmpp2a = (ModelValue_5 + ModelValue_6) * (1 + v * A88 / ModelValue_0) / ModelValue_4
- BB = A46 + ModelValue_1 + kmpp2a
- Complex = (BB - sqrt(BB^2 - 4 * A46 * ModelValue_1)) / 2
- A46bar = A46 / ModelValue_0
- d(A46)/dt = ModelValue_8 * M * (ARPPtot - A46) / (ModelValue_9 + ModelValue_25 * A88 / ModelValue_0 + ModelValue_29 * (ModelValue_2 - M) / ModelValue_2 + ARPPtot - A46) - ModelValue_6 * Complex
- d(A88)/dt = ModelValue_10 * PKA * (ARPPtot - A88) / (ModelValue_11 + ModelValue_28 * A46 / ModelValue_0 + ARPPtot - A88) - ModelValue_12 * ModelValue_13 * A88 / (ModelValue_14 + A88)
- d(M)/dt = ModelValue_33 * (ModelValue_2 - M) - ModelValue_17 * A88 * M - kpka * PKA * M
- d(PKA)/dt = ModelValue_18 * (ModelValue_3 - PKA) * ModelValue_22^ModelValue_19 / (ModelValue_20^ModelValue_19 + ModelValue_22^ModelValue_19) - ModelValue_21 * A46 * PKA

Parameters
ARPPtot = 10; PP2Atot = 2; MASTtot = 2.7; PKActot = 12; kass = 3.3; kdiss = 0.0033; kcatpp2a = 0.05; kcatmast = 0.0988; kmmast = 0.09; kcatpka = 0.935; kmpka = 1.6; kcatpp1 = 0.5
pp1 = 5; kmpp1 = 1; k88 = 0.01865; kcamp = 0.7; n = 2; KA = 10; k46 = 0.02335; cAMP = 0; a = 0.37526; kpka = 0.097; b = 2.36; r = 1.2
v = 100; kppx = 0.05; ModelValue_0 (Initial for ARPPtot) = 10; ModelValue_20 (Initial for KA) = 10; ModelValue_2 (Initial for MASTtot) = 2.7; ModelValue_3 (Initial for PKActot) = 12; ModelValue_1 (Initial for PP2Atot) = 2; ModelValue_25 (Initial for a) = 0.37526; ModelValue_28 (Initial for b) = 2.36; ModelValue_22 (Initial for cAMP) = 0; ModelValue_21 (Initial for k46) = 0.02335; ModelValue_17 (Initial for k88) = 0.01865
ModelValue_4 (Initial for kass) = 3.3; ModelValue_18 (Initial for kcamp) = 0.7; ModelValue_8 (Initial for kcatmast) = 0.0988; ModelValue_10 (Initial for kcatpka) = 0.935; ModelValue_12 (Initial for kcatpp1) = 0.5; ModelValue_6 (Initial for kcatpp2a) = 0.05; ModelValue_5 (Initial for kdiss) = 0.0033; ModelValue_9 (Initial for kmmast) = 0.09; ModelValue_11 (Initial for kmpka) = 1.6; ModelValue_14 (Initial for kmpp1) = 1; ModelValue_33 (Initial for kppx) = 0.05; ModelValue_19 (Initial for n) = 2
ModelValue_13 (Initial for pp1) = 5; ModelValue_29 (Initial for r) = 1.2

Initial assignments
- A88 = ARPPtot - A46
- ModelValue_0 = ARPPtot
- ModelValue_20 = KA
- ModelValue_2 = MASTtot
- ModelValue_3 = PKActot
- ModelValue_1 = PP2Atot
- ModelValue_25 = a
- ModelValue_28 = b
- ModelValue_22 = cAMP
- ModelValue_21 = k46
- ModelValue_17 = k88
- ModelValue_4 = kass
- ModelValue_18 = kcamp
- ModelValue_8 = kcatmast
- ModelValue_10 = kcatpka
- ModelValue_12 = kcatpp1
- ModelValue_6 = kcatpp2a
- ModelValue_5 = kdiss
- ModelValue_9 = kmmast
- ModelValue_11 = kmpka
- ModelValue_14 = kmpp1
- ModelValue_33 = kppx
- ModelValue_19 = n
- ModelValue_13 = pp1
- ModelValue_29 = r